Target: KIFC2
Organism: Homo sapiens
Identifier: Q96AC6
Protein name: Kinesin-like protein KIFC2

Regulation collected from pathway and interaction resources:
Binding partners, no direction known: ABL1 [DOMINO, SPIKE; PMID 17474147]; GET4 [HPRD, SPIKE; PMID 16169070]; NCK1 [DOMINO, SPIKE; PMID 17474147]

Intercellular roles and location: intracellular